anaerobic energy metabolism (invertebrates, mitochondrial)

11 reactions in ModelSEED biochemistry, ordered through shared intermediates.

1. (S)-malate:NAD+ oxidoreductase (decarboxylating) (rxn00159): NAD + L-Malate <=> NADH + CO2 + Pyruvate. EC 1.1.1.38, 1.1.1.39
2. pyruvate:NAD+ 2-oxidoreductase (CoA-acetylating) (rxn00154): NAD + CoA + Pyruvate <=> NADH + CO2 + Acetyl-CoA. EC 1.2.1.-, 1.2.1.M10, 1.2.4.1, 1.8.1.4, 2.3.1.12
3. RXN-8807.c (rxn25164): Acetyl-CoA + Succinate <=> Acetate + Succinyl-CoA. EC 2.8.3.18; dG'0 -1.5 +/- 1.5 kcal/mol (dGPredictor)
4. Succinate:CoA ligase (ADP-forming) (rxn00285): ATP + CoA + Succinate <=> ADP + Phosphate + Succinyl-CoA. EC 6.2.1.5; dG'0 0.8 +/- 0.0 kcal/mol (openTECR)
5. RXN0-268.c (rxn09174): Succinate + Propionyl-CoA <=> Succinyl-CoA + Propionate. EC 2.8.3.-
6. (R)-Methylmalonyl-CoA CoA-carbonylmutase (rxn00602): L-methylmalonyl-CoA <=> Succinyl-CoA. EC 5.4.99.2; dG'0 -1.8 +/- 0.1 kcal/mol (openTECR)
7. (S)-malate hydro-lyase (fumarate-forming) (rxn00799): L-Malate <=> H2O + Fumarate. EC 4.2.1.2; dG'0 0.9 +/- 0.1 kcal/mol (openTECR)
8. unnamed reaction (rxn41190): Fumarate + Rhodoquinols <=> Succinate + Rhodoquinones. EC 1.3.5.4
9. Propanoyl-CoA:carbon-dioxide ligase (ADP-forming) (rxn01355): ATP + Propionyl-CoA + H2CO3 <=> ADP + Phosphate + H+ + D-methylmalonyl-CoA. EC 6.4.1.3; dG'0 1.0 +/- 2.8 kcal/mol (openTECR)
10. Methylmalonyl-CoA epimerase (rxn01996): L-methylmalonyl-CoA <=> D-methylmalonyl-CoA. EC 5.1.99.1; dG'0 -0.0 +/- 0.0 kcal/mol (openTECR)
11. unnamed reaction (rxn47473): (nothing) => L-methylmalonyl-CoA

Classes: Fermentation to Short-Chain Fatty Acids; ; Generation of Precursor Metabolite and Energy

Contained in: superpathway of anaerobic energy metabolism (invertebrates)

Contains: acetate formation from acetyl-CoA (succinate); L-malate degradation II; propanoyl CoA degradation I; pyruvate fermentation to acetate V